C5a-C5a:C1b+*-*+S2a:C1a+O5a-C1a+O5a
KEGG reaction class RC02729 (atom-type changes at the reaction centre, the different atoms and the matched atoms)

## Substrate-product pairs
* Acetyl-CoA / Acetoacetyl-[acp]
* Acetyl-CoA / 3,5,7,9,11,13,15-Heptaoxo-hexadecanoyl-[acp]
* Acetyl-[acyl-carrier protein] / Acetoacetyl-[acp]

## Reactions
* Acetyl-[acyl-carrier protein] + Malonyl-[acyl-carrier protein] <=> Acetoacetyl-[acp] + CO2 + Acyl-carrier protein (R04355)
* Acetyl-CoA + 7 Malonyl-CoA + Acyl-carrier protein <=> 3,5,7,9,11,13,15-Heptaoxo-hexadecanoyl-[acp] + 7 CO2 + 7 CoA (R06635)
* Acetyl-CoA + Malonyl-[acyl-carrier protein] <=> Acetoacetyl-[acp] + CoA + CO2 (R10707)

## Pathways
* Fatty acid biosynthesis (rn00061)
* Metabolic pathways (rn01100)
* Fatty acid metabolism (rn01212)

## Orthologs
* 3-oxoacyl-[acyl-carrier-protein] synthase I [EC:2.3.1.41] (K00647)
* 3-oxoacyl-[acyl-carrier-protein] synthase III [EC:2.3.1.180] (K00648)
* fatty acid synthase, animal type [EC:2.3.1.85] (K00665)
* fatty acid synthase subunit alpha, fungi type [EC:2.3.1.86] (K00667)
* minimal PKS ketosynthase (KS/KS alpha) [EC:2.3.1.- 2.3.1.260 2.3.1.235] (K05551)
* minimal PKS chain-length factor (CLF/KS beta) [EC:2.3.1.- 2.3.1.260 2.3.1.235] (K05552)
* minimal PKS acyl carrier protein (K05553)
* 3-oxoacyl-[acyl-carrier-protein] synthase II [EC:2.3.1.179] (K09458)
* fatty acid synthase, bacteria type [EC:2.3.1.-] (K11533)
* acetoacetyl-[acyl-carrier protein] synthase [EC:2.3.1.180] (K18473)
